17-(4-hydroxyphenyl)heptadecanoyl adenylate (cpd35943) in ModelSEED biochemistry

formula C33H49N5O9P, charge -1, mass 690.752; SMILES Nc1ncnc2c1ncn2[C@@H]1O[C@H](COP(=O)([O-])OC(=O)CCCCCCCCCCCCCCCCc2ccc(O)cc2)[C@@H](O)[C@H]1O; InChIKey SNPFUIGRBWOCGB-FTBITJBVSA-M

Synonyms: 17-(4-hydroxyphenyl)heptadecanoyl-5'-AMP; 5'-O-({[17-(4-hydroxyphenyl)heptadecanoyl]oxy}phosphinato)adenosine

MetaCyc CPD-18624; ChEBI 91234

Formed in:
- ATP + H+ + 17-(4-hydroxyphenyl)heptadecanoate <=> PPi + 17-(4-hydroxyphenyl)heptadecanoyl adenylate (rxn40956)
Consumed in:
- ACP + 17-(4-hydroxyphenyl)heptadecanoyl adenylate <=> AMP + H+ + 17-4-hydroxyphenylheptadecanoyl-PpsAE (rxn42924)
- 17-(4-hydroxyphenyl)heptadecanoyl adenylate + holo-[(phenol)carboxyphthiodiolenone synthase] <=> AMP + H+ + 17-(4-hydroxyphenyl)heptadecanoyl-[(phenol)carboxyphthiodiolenone synthase] (rxn53954)